Type: peptide

Targets:
- SST2 receptor [SSTR2] (agonist, full agonist; pIC50 8.5; human; PMID 12937948)
- SST3 receptor [SSTR3] (agonist, full agonist; pIC50 8.1; human; PMID 12937948)
- SST5 receptor [SSTR5] (agonist, full agonist; pIC50 8.0; human; PMID 12937948)

Ligand: [111In]DOTA-NOC